SUV39H2 (SUV39H2 histone lysine methyltransferase)
Homo sapiens, CollecTRI2

Regulator class: candidate transcription cofactor
Content: signed links from curated resources and from text mining of abstracts (ExTRI2); counts in brackets are statements of an increase or a decrease

Activated targets (8):
- EHMT2 (euchromatic histone lysine methyltransferase 2): ExTRI2; PMID 33890331
- DNMT1 (DNA methyltransferase 1): ExTRI2; PMID 33890331
- AKT1 (AKT serine/threonine kinase 1): ExTRI2; PMID 38170382
- VIM (vimentin): ExTRI2; PMID 33397384
- KDM1A (lysine demethylase 1A): ExTRI2 (3 up, 0 down); PMID 33397384, 26183527
- H2AX (H2A.X variant histone): ExTRI2 (3 up, 0 down); PMID 30159125, 25487737
- HDAC1 (histone deacetylase 1): ExTRI2; PMID 33890331
- CDH2 (cadherin 2): ExTRI2; PMID 33397384

Repressed targets (10):
- BTG2 (BTG anti-proliferation factor 2): ExTRI2 (0 up, 2 down); PMID 34559682
- CDH1 (cadherin 1): ExTRI2 (0 up, 2 down); PMID 33397384, 37596581
- CDKN2A (cyclin dependent kinase inhibitor 2A): ExTRI2; PMID 21060834
- DUSP6 (dual specificity phosphatase 6): ExTRI2 (1 up, 1 down); PMID 36806557
- HHIP (hedgehog interacting protein): ExTRI2; PMID 31636512
- IL23A (interleukin 23 subunit alpha): ExTRI2; PMID 37843504
- PPARG (peroxisome proliferator activated receptor gamma): ExTRI2; PMID 28244120
- SIRT1 (sirtuin 1): ExTRI2 (0 up, 3 down); PMID 28244120, 28232186
- SLIT1 (slit guidance ligand 1): ExTRI2 (0 up, 2 down); PMID 29458143
- TWIST1 (twist family bHLH transcription factor 1): ExTRI2; PMID 26695186

Targets with no sign in the literature, given a positive sign by the database's default rules (9):
- CEBPA (CCAAT enhancer binding protein alpha): ExTRI2; PMID 33971063
- E2F1 (E2F transcription factor 1): ExTRI2; PMID 27592797
- KDM5C (lysine demethylase 5C): ExTRI2; PMID 31087518
- KLK3 (kallikrein related peptidase 3): ExTRI2; PMID 28042025
- LMO3 (LIM domain only 3): ExTRI2; PMID 25829251
- NRIP1 (nuclear receptor interacting protein 1): ExTRI2; PMID 30709585
- OPTN (optineurin): ExTRI2; PMID 30348215
- STOM (stomatin): ExTRI2; PMID 30348215
- TPM4 (tropomyosin 4): ExTRI2; PMID 30348215
